Organism: Shewanella sp. (strain MR-7)

Sub-pathway: UMP from uracil
Step 1 of 1: Uracil phosphoribosyltransferase, gene upp (Shewmr7_2451), UniProt Q0HTW9, EC 2.4.2.9
  UMP + diphosphate = 5-phospho-alpha-D-ribose 1-diphosphate + uracil [RHEA:13017]
  Cofactors: Mg(2+)
  Regulation: Allosterically activated by GTP.
  Evidence for the pathway: by sequence model

Sub-pathway: UMP from uridine
Step 1 of 1: Uridine kinase, gene udk (Shewmr7_1732), UniProt Q0HVY0, EC 2.7.1.48
  uridine + ATP = UMP + ADP + H(+) [RHEA:16825]
  cytidine + ATP = CMP + ADP + H(+) [RHEA:24674]
  Location: Cytoplasm
  Evidence for the pathway: by sequence model

Pathway: UMP biosynthesis via salvage pathway (pyrimidine metabolism) in Shewanella sp. (strain MR-7).
